Organism: Homo sapiens
Source: Wang, function

Members (8):
BAG4, BCL2, BCL2L1, BIRC2, CFLAR, DIABLO, SOS2, YWHAQ

Category: Anti-apoptotic